MNXR154649: Aminopeptidase

Reaction: Lysine-glutamine-glycine tripeptide + H2O = L-lysine + glycine + L-glutamate
Not balanced or not checked.
Compounds:
- Lysine-glutamine-glycine tripeptide (MNXM1093318; biggM:lysglugly)
- H2O (WATER; mnx:WATER), H2O, charge 0, SMILES [H]O[H]
- L-lysine (MNXM1364268; chebi:32551), C6H15N2O2, charge 1, SMILES [NH3+]CCCC[C@H]([NH3+])C(=O)[O-]
- glycine (MNXM29; chebi:57305), C2H5NO2, charge 0, SMILES [NH3+]CC(=O)[O-]
- L-glutamate (MNXM741173; chebi:29985), C5H8NO4, charge -1, SMILES [NH3+][C@@H](CCC(=O)[O-])C(=O)[O-]

The same reaction in each source database:
- BiGG AMPEP16 (Aminopeptidase): L-Glutamate + Glycine + L-Lysine = H2O H2O + Lysine-glutamine-glycine tripeptide
